Causal activity model. Organism: Mus musculus.

1. activity of Slc38a8 [PMID 37862028]
   is causally upstream of or within retina development in camera-type eye [PMID 37862028]
2. activity of Slc38a8 [PMID 37862028]
   is causally upstream of or within visual perception [PMID 37862028]

Gene products: Slc38a8

Model: Slc38a8 mouse PMID:37862028